Reaction catalysed:
- D-proline + A = 1-pyrroline-2-carboxylate + AH2
Rhea reactions: D-proline + A = 1-pyrroline-2-carboxylate + AH2 (RHEA:27306)
Cofactors recorded on its proteins: FAD (1)

Swiss-Prot proteins (1 in 1 organisms):
- Pyrobaculum islandicum (strain DSM 4184 / JCM 9189 / GEO3): dpdh (A1RVM8)

This is EC 1.5.99.13, D-proline dehydrogenase.
Other names: D-Pro dehydrogenase; D-Pro DH
Class: Oxidoreductases (EC 1.-.-.-) > Acting on the CH-NH group of donors (EC 1.5.-.-) > With other acceptors (EC 1.5.99.-)
Comments:
- The enzyme prefers D-proline and acts on other D-amino acid with lower efficiency.
